Calvin-Benson-Bassham cycle

Organism: Arabidopsis thaliana
Source: AraCyc 15.0

Steps:
1. D-glyceraldehyde 3-phosphate <=> glycerone phosphate (EC 5.3.1.1; TRIOSEPISOMERIZATION-RXN)
   enzyme: triose-phosphate isomerase, encoded by AT3G55440.1; inhibited by glutathione disulfide; evidence: experimental, PMID 12881492
   enzyme: triose-phosphate isomerase, encoded by AT2G21170.1; located in chloroplast; evidence: computational, experimental, PMID 20097871
   follows step 13
2. glycerone phosphate + D-glyceraldehyde 3-phosphate <=> fructose 1,6-bisphosphate (EC 4.1.2.13; F16ALDOLASE-RXN)
   enzyme: fructose-bisphosphate aldolase, encoded by AT2G01140.1; located in mitochondrion, chloroplast; evidence: computational, experimental, PMID 15465053
   enzyme: fructose-bisphosphate aldolase, encoded by AT4G26520.1, AT4G26530.1; evidence: author statement, computational, PMID 16797112
   enzyme: fructose-bisphosphate aldolase, encoded by AT2G21330.1, AT4G38970.1; located in chloroplast, chloroplast stroma; evidence: computational
   enzyme: fructose-bisphosphate aldolase, encoded by AT5G03690.1, AT2G36460.1, AT3G52930.1; evidence: computational
3. fructose 1,6-bisphosphate + H2O => β-D-fructofuranose 6-phosphate + phosphate (EC 3.1.3.11; F16BDEPHOS-RXN)
   enzyme: fructose 1,6-bisphosphatase, encoded by HCEF1 (AT3G54050.1); evidence: curator inference, PMID 15448173
   enzyme: fructose-bisphosphatase, encoded by AT5G64380.1; evidence: computational
   enzyme: fructose-1,6-bisphosphatase, encoded by FINS1 (AT1G43670.1); evidence: experimental, PMID 21253566, 10998187
4. β-D-fructofuranose 6-phosphate + D-glyceraldehyde 3-phosphate <=> D-erythrose 4-phosphate + D-xylulose 5-phosphate (EC 2.2.1.1; 2TRANSKETO-RXN)
   enzyme: transketolase, encoded by AT2G45290.1; evidence: computational
   enzyme: transketolase, encoded by AT3G60750.1; evidence: computational, experimental, PMID 24328790
5. glycerone phosphate + D-erythrose 4-phosphate => D-sedoheptulose-1,7-bisphosphate (EC 4.1.2; SEDOBISALDOL-RXN)
   no enzyme is linked to this step in the database
   follows step 1
6. H2O + D-sedoheptulose-1,7-bisphosphate => D-sedoheptulose 7-phosphate + phosphate (EC 3.1.3.37; SEDOHEPTULOSE-BISPHOSPHATASE-RXN)
   enzyme: sedoheptulose-1,7-bisphosphatase, encoded by AT3G55800.1; evidence: experimental, PMID 15863701
7. D-sedoheptulose 7-phosphate + D-glyceraldehyde 3-phosphate <=> D-ribose 5-phosphate + D-xylulose 5-phosphate (EC 2.2.1.1; 1TRANSKETO-RXN)
   enzyme: transketolase, encoded by AT3G60750.1, AT2G45290.1; evidence: computational, experimental, PMID 24328790
8. D-xylulose 5-phosphate <=> D-ribulose 5-phosphate (EC 5.1.3.1; RIBULP3EPIM-RXN)
   enzyme: ribulose-phosphate 3-epimerase, encoded by AT5G61410.1, AT3G01850.1, AT1G63290.1; evidence: computational
   follows step 4
9. D-ribose 5-phosphate <=> D-ribulose 5-phosphate (EC 5.3.1.6; RIB5PISOM-RXN)
   enzyme: ribose-5-phosphate isomerase, encoded by AT5G44520.2, AT3G04880.1, AT1G71100.1, AT3G04790.1; evidence: computational
   enzyme: ribose-5-phosphate isomerase, encoded by AT2G01290.1; evidence: computational, experimental, PMID 19744161
   follows step 7
10. D-ribulose 5-phosphate + ATP => H+ + D-ribulose-1,5-bisphosphate + ADP (EC 2.7.1.19; PHOSPHORIBULOKINASE-RXN)
   enzyme: phosphoribulokinase, encoded by CP12-2 (AT3G62410.1); evidence: computational
   enzyme: phosphoribulokinase, encoded by PRK (AT1G32060.1); evidence: experimental, PMID 16258009
   follows step 8
11. D-ribulose-1,5-bisphosphate + CO2 + H2O => 2 3-phospho-D-glycerate + 2 H+ (EC 4.1.1.39; RIBULOSE-BISPHOSPHATE-CARBOXYLASE-RXN)
   enzyme: ribulose-bisphosphate carboxylase, encoded by AT2G07732.1, ATMG00280.1, rbcS1A (AT1G67090.1), rbcS2B (AT5G38420.1), rbcS1B (AT5G38430.1); evidence: computational
   enzyme: ribulose bisphosphate carboxylase, encoded by ATCG00490.1 + rbcS3B (AT5G38410.3), ATCG00490.1 + rbcS1A (AT1G67090.1), ATCG00490.1 + rbcS2B (AT5G38420.1); located in chloroplast; evidence: computational
12. 3-phospho-D-glycerate + ATP <=> 1,3-bisphospho-D-glycerate + ADP (EC 2.7.2.3; PHOSGLYPHOS-RXN)
   enzyme: phosphoglycerate kinase, encoded by PGK (AT1G79550.1); evidence: computational, PMID 10520454
   enzyme: phosphoglycerate kinase, encoded by AT3G12780.1, AT1G56190.1; evidence: computational
13. H+ + NADPH + 1,3-bisphospho-D-glycerate => D-glyceraldehyde 3-phosphate + phosphate + NADP+ (EC 1.2.1.13; 1.2.1.13-RXN)
   enzyme: glyceraldehyde-3-phosphate dehydrogenase (NADP(H)-dependent), encoded by GapA-2 (AT1G12900.1) + GapB (AT1G42970.1), GapA-1 (AT3G26650.1) + GapB (AT1G42970.1); located in chloroplast; evidence: author statement, PMID 17031544. Note: This enzymatic activity is part of the Calvin cycle and is subject to redox-mediated regulation [PMID 17031544].
   enzyme: glyceraldehyde-3-phosphate dehydrogenase, encoded by GapA-1 (AT3G26650.1); located in chloroplast; evidence: experimental, PMID 16258009. Note: This enzymatic activity is part of the Calvin cycle and is subject to redox-mediated regulation [PMID 17031544].
   enzyme: glyceraldehyde-3-phosphate dehydrogenase, encoded by AT1G12900.5; evidence: computational
   enzyme: glyceraldehyde-3-phosphate dehydrogenase (NADP(H)-dependent), encoded by GapA-2 (AT1G12900.1); located in chloroplast; evidence: author statement, computational, PMID 17031544. Note: This enzymatic activity is part of the Calvin cycle and is subject to redox-mediated regulation [PMID 17031544].

Genes (39): TPI, TIM, PDE345, FBA7, FBA1, FBA4, FBA2, FBA6, FBA8, FBA5, HCEF1, AT5G64380, FBP, AT2G45290, AT3G60750, SBPASE, RPE, AT3G01850, AT1G63290, AT5G44520, DRT102, RSW10, RPI2, EMB3119, CP12-2, PRK, AT2G07732, rbcL, RBCS3B, ATMG00280, RBCS1A, RBCS2B, RBCS1B, PGK, PGK1, AT1G56190, GAPA-2, GAPB, GAPA

Identifier: CALVIN-PWY
Synonyms: photosynthetic dark reactions; photosynthetic CO2 fixation; reductive pentose phosphate pathway; Calvin cycle; photosynthesis - dark reaction; carbon fixation; Calvin-Benson cycle
Pathway class: Autotrophic CO2 Fixation; Sugar Biosynthesis; Photosynthesis
Part of: oxygenic photosynthesis
Linked pathways: 3-phospho-D-glycerate -> photorespiration; D-ribulose-1,5-bisphosphate -> photorespiration
Evidence: author statement, experimental
References: PMID 11848907, 19587098

Summary:
General Information:

Rubisco (ribulose bisphosphate carboxylase/oxygenase) is a bifunctional enzyme that catalyzes both the carboxylation and oxygenation of D-ribulose-1,5-bisphosphate (RuBP). The carboxylation process is generally known as CO2 fixation (this pathway) whereas the oxygenation process is known as photorespiration (photorespiration).

This pathway is the only pathway in plants that can catalyze the net fixation of CO2. Indeed, globally through the action of the metabolic process, three molecules CO2 are combined along with one Pi into a three-carbon sugar phosphate (D-glyceraldehyde 3-phosphate and glycerone phosphate, which interconvert and are also known as triose-P). This cycle occurs in the stroma of the chloroplasts. It is composed of 13 reactions catalyzed by 11 enzymes. The pathway has three distinct phases: (i) one of the major steps of the pathway is the carboxylation of RuBP by Rubisco into two molecules of 3-phospho-D-glycerate; (ii) the reduction of 3-phospho-D-glycerate into triose-P; and (iii) the regeneration of the primary acceptor RuBP. As a result, it takes three turns of the cycle to generate one net molecule of triose-P.

This triose-P can have several fates: it can be used (i) to generate more RuBP (five turns of the cycle will generate an additional RuBP molecule if triose-P is reinvested); (ii) to produce starch in the chloroplast (see starch biosynthesis); (iii) to produce sucrose (see PWYQT-4428); or (iv) to be converted into 3-phospho-D-glycerate, thereby generating ATP and reductant [NAD(P)H] (Note: the latter two conversions occur in the cytosol and require triose-P to be exported from the chloroplast via the phosphate translocator in exchange from Pi from the cytosol).

The Calvin cycle has many regulatory points of control, some of which are reviewed in. Three factors will be noted here that determine the rate of cycling of the pathway: (i) the rate of utilization of triose-P for the synthesis of carbohydrates and other compounds, (ii) light by way of the electron transport at the level of the redox regulation by the thioredoxin system, the modulation of enzymatic activity by NADPH and ATP, and changes in stromal pH and Mg2+; and (iii) the regulation of Rubisco by CO2 (of which the regulation by CPDQT-10 is an element; see CA1P biosynthesis).
